Protoporphyrin-IX biosynthesis in Brevibacillus brevis (strain 47 / JCM 6285 / NBRC 100599)

Class: Porphyrin-containing compound metabolism

Sub-pathway: 5-aminolevulinate from L-glutamyl-tRNA(Glu)
Step 1 of 2: Glutamyl-tRNA reductase, gene hemA (BBR47_18010), UniProt C0ZAG9, EC 1.2.1.70
  (S)-4-amino-5-oxopentanoate + tRNA(Glu) + NADP(+) = L-glutamyl-tRNA(Glu) + NADPH + H(+) [RHEA:12344]
  Evidence for the pathway: by sequence model
Step 2 of 2: Glutamate-1-semialdehyde 2,1-aminomutase 1, gene hemL1 (BBR47_10510), UniProt C0Z671, EC 5.4.3.8
  (S)-4-amino-5-oxopentanoate = 5-aminolevulinate [RHEA:14265]
  Cofactors: pyridoxal 5'-phosphate
  Location: Cytoplasm
  Evidence for the pathway: by sequence model
Step 2 of 2: Glutamate-1-semialdehyde 2,1-aminomutase 2, gene hemL2 (BBR47_18060), UniProt C0ZAH4, EC 5.4.3.8
  (S)-4-amino-5-oxopentanoate = 5-aminolevulinate [RHEA:14265]
  Cofactors: pyridoxal 5'-phosphate
  Location: Cytoplasm
  Evidence for the pathway: by sequence model

Sub-pathway: coproporphyrinogen-III from 5-aminolevulinate
Step 2 of 4: Porphobilinogen deaminase, gene hemC (BBR47_18030), UniProt C0ZAH1, EC 2.5.1.61
  4 porphobilinogen + H2O = hydroxymethylbilane + 4 NH4(+) [RHEA:13185]
  Cofactors: dipyrromethane
  Function: Tetrapolymerization of the monopyrrole PBG into the hydroxymethylbilane pre-uroporphyrinogen in several discrete steps.
  Evidence for the pathway: by sequence model
